UDP-2-acetamido-2,3-dideoxy-3-{[(3R)-3-hydroxyhexadecanoyl]amino}-alpha-D-glucopyranose (cpd46194) in ModelSEED biochemistry

formula C33H56N4O18P2, charge -2, mass 858.769; SMILES CCCCCCCCCCCCC[C@@H](O)CC(=O)N[C@H]1[C@H](O)[C@@H](CO)O[C@H](OP(=O)([O-])OP(=O)([O-])OC[C@H]2O[C@@H](n3ccc(=O)[nH]c3=O)[C@H](O)[C@@H]2O)[C@@H]1NC(C)=O; InChIKey YHUUORQBNTZWRB-FVPKQKIBSA-L

MetaCyc CPD2B4Q-11

Formed in:
- R-3-Hydroxypalmitoyl-ACPs + UDP-2-acetamido-3-amino-2,3-dideoxy-alpha-D-glucopyranose <=> H+ + ACP + UDP-2-acetamido-2,3-dideoxy-3-{[(3R)-3-hydroxyhexadecanoyl]amino}-alpha-D-glucopyranose (rxn57404)
Consumed in:
- H2O + UDP-2-acetamido-2,3-dideoxy-3-{[(3R)-3-hydroxyhexadecanoyl]amino}-alpha-D-glucopyranose <=> Acetate + UDP-3-N-[(3R)-3-hydroxyhexanoyl]-alpha-3-amino-3-deoxy-D-glucosamine (rxn60154)